pelargonic acid
Sus scrofa, Comparative Toxicogenomics Database, MeSH C008776

Effects on cell and tissue processes:
- [deoxynivalenol affects regulation of metabolic process] which results in decreased abundance of pelargonic acid, in Serum (PMID 35307453)
